Operon: fklB
Organism: Escherichia coli K-12 MG1655
Source: RegulonDB 14.5
Location: 4428935-4429555, forward strand
Promoter sequences: the transcription start is the capital letter

Genes in order:
1. fklB (b4207): peptidyl-prolyl cis-trans isomerase FklB

Transcription units:
- fklB; repressed by Nac. Weak evidence.
